CLEC4GP1 (Homo sapiens): relations recorded in Comparative Toxicogenomics Database

CLEC4GP1 is affected by benzo[a]pyrene [PMID 27901495]; cisplatin [PMID 27392435].